DTMP biosynthesis via salvage pathway in Shewanella oneidensis (strain ATCC 700550 / JCM 31522 / CIP 106686 / LMG 19005 / NCIMB 14063 / MR-1)

Class: Pyrimidine metabolism

Sub-pathway: dTMP from thymine
Step 1 of 2: Thymidine phosphorylase, gene deoA (SO_1218), UniProt Q8EHK3, EC 2.4.2.4
  thymidine + phosphate = 2-deoxy-alpha-D-ribose 1-phosphate + thymine [RHEA:16037]
  Evidence for the pathway: by sequence model
